prkn (ZFIN:ZDB-GENE-050417-109)
Organism: Danio rerio
Type: Gene Ontology causal activity model

Annotated activities:
- prkn acts causally upstream of or within response to oxidative stress [PMID 20689587]
- prkn acts causally upstream of or within regulation of apoptotic process [PMID 20689587]
- prkn acts causally upstream of or within mitochondrial electron transport, NADH to ubiquinone [PMID 19439422]
- prkn acts causally upstream of or within protein autoubiquitination [PMID 20689587]
- prkn acts causally upstream of or within response to temperature stimulus [PMID 20689587]
Other statements:
- prkn (located in cytoplasm) [PMID 20689587]